# Phosphatidylglycerophosphatase GEP4, mitochondrial (GEP4, YHR100C, UniProt P38812); also called Genetic interactor of prohibitins 4, PGP phosphatase GEP4

Organism: Saccharomyces cerevisiae S288C
EC: 3.1.3.27
Location: Mitochondrion inner membrane; Peripheral membrane protein; Matrix side
General function: Involved in phosphatidylglycerophosphatase activity
Specific function: Phosphatidylglycerophosphatase involved in the biosynthesis of cardiolipin (CL), a unique dimeric phosphoglycerolipid predominantly present in mitochondrial membranes and which has important functions for cellular energy metabolism, mitochondrial dynamics and the initiation of apoptotic pathways. Required for the stability of respiratory chain supercomplexes and for growth at elevated temperature, in presence of ethidium bromide or in absence of prohibitins

## Pathways
Cardiolipin Biosynthesis (PW002431); Cardiolipin Biosynthesis CL(10:0/10:0/10:0/28:0) (PW003484); Cardiolipin Biosynthesis CL(10:0/10:0/10:0/30:0) (PW003501); Cardiolipin Biosynthesis CL(10:0/10:0/12:0/26:0) (PW003502); Cardiolipin Biosynthesis CL(10:0/10:0/12:0/28:0) (PW003503); Glycerophospholipid metabolism (ec00564)

## Reactions
PGP(16:0/16:0) + water => phosphate + PG(16:0/16:0)
PGP(14:0/14:0) + water => phosphate + PG(16:0/16:0)
PGP(14:0/14:0) + water => phosphate + PG(14:0/14:0)
PGP(10:0/10:0) + water => phosphate + PG(10:0/10:0)

## Metabolites
water; phosphate; PG(16:0/16:1(9Z)); PG(16:0/18:1(9Z)); PG(16:1(9Z)/16:1(9Z)); PG(18:1(9Z)/18:1(9Z)); PGP(10:0/20:0); PGP(10:0/20:1(11Z)); PGP(10:0/20:1(13Z)); PGP(10:0/22:0); PGP(10:0/22:1(11Z)); PGP(10:0/22:1(9Z)); PGP(10:0/23:1(11Z)); PGP(10:0/23:1(9Z)); PGP(10:0/24:0); PGP(10:0/24:1(11Z)); PGP(10:0/24:1(9Z)); PGP(10:0/25:0); PGP(10:0/25:1(11Z)); PGP(10:0/25:1(9Z)); PGP(10:0/26:0); PGP(10:0/26:1(11Z)); PGP(10:0/26:1(9Z)); PGP(12:0/18:0); PGP(12:0/18:1(11Z)); PGP(12:0/18:1(9Z)); PGP(12:0/20:0); PGP(12:0/20:1(11Z)); PGP(12:0/20:1(13Z)); PGP(12:0/22:0); PGP(12:0/22:1(11Z)); PGP(12:0/22:1(9Z)); PGP(12:0/23:1(11Z)); PGP(12:0/23:1(9Z)); PGP(12:0/24:0); PGP(12:0/24:1(11Z)); PGP(12:0/24:1(9Z)); PGP(14:0/15:0); PGP(14:0/16:0); PGP(14:0/16:1(11Z)); PGP(14:0/16:1(9Z)); PGP(14:0/18:0); PGP(14:0/18:1(11Z)); PGP(14:0/18:1(9Z)); PGP(14:0/20:0); PGP(14:0/20:1(11Z)); PGP(14:0/20:1(13Z)); PGP(14:0/22:0); PGP(14:0/22:1(11Z)); PGP(14:0/22:1(9Z)); PGP(14:1(11Z)/16:0); PGP(14:1(11Z)/16:1(11Z)); PGP(14:1(11Z)/16:1(9Z)); PGP(14:1(11Z)/18:0); PGP(14:1(11Z)/18:1(11Z)); PGP(14:1(11Z)/18:1(9Z)); PGP(14:1(11Z)/20:0); PGP(14:1(11Z)/20:1(11Z)); PGP(14:1(11Z)/20:1(13Z)); PGP(14:1(11Z)/22:0); PGP(14:1(11Z)/22:1(11Z)); PGP(14:1(11Z)/22:1(9Z)); PGP(14:1(9Z)/16:0); PGP(14:1(9Z)/16:1(11Z)); PGP(14:1(9Z)/16:1(9Z)); PGP(14:1(9Z)/18:0); PGP(14:1(9Z)/18:1(11Z)); PGP(14:1(9Z)/18:1(9Z)); PGP(14:1(9Z)/20:0); PGP(14:1(9Z)/20:1(11Z)); PGP(14:1(9Z)/20:1(13Z)); PGP(14:1(9Z)/22:0); PGP(14:1(9Z)/22:1(11Z)); PGP(14:1(9Z)/22:1(9Z)); PGP(15:0/15:0); PGP(15:0/15:1(11Z)); PGP(15:0/15:1(9Z)); PGP(15:0/16:0); PGP(15:0/16:1(11Z)); PGP(15:0/16:1(9Z)); PGP(15:0/18:0); PGP(15:0/18:1(11Z)); PGP(15:0/18:1(9Z)); PGP(15:0/20:0); PGP(15:0/20:1(11Z)); PGP(15:0/20:1(13Z)); PGP(15:1(11Z)/15:1(11Z)); PGP(15:1(11Z)/15:1(9Z)); PGP(15:1(11Z)/16:0); PGP(15:1(11Z)/16:1(11Z)); PGP(15:1(11Z)/16:1(9Z)); PGP(15:1(11Z)/18:0); PGP(15:1(11Z)/18:1(11Z)); PGP(15:1(11Z)/18:1(9Z)); PGP(15:1(11Z)/20:0); PGP(15:1(11Z)/20:1(11Z)); PGP(15:1(11Z)/20:1(13Z)); PGP(15:1(9Z)/15:1(11Z)); PGP(15:1(9Z)/15:1(9Z)); PGP(15:1(9Z)/16:0); PGP(15:1(9Z)/16:1(11Z)); PGP(15:1(9Z)/16:1(9Z)); PGP(15:1(9Z)/18:0); PGP(15:1(9Z)/18:1(11Z)); PGP(15:1(9Z)/18:1(9Z)); PGP(15:1(9Z)/20:0); PGP(15:1(9Z)/20:1(11Z)); PGP(15:1(9Z)/20:1(13Z)); PGP(16:0/16:0); PGP(16:0/16:1(11Z)); PGP(16:0/16:1(9Z)); PGP(16:0/18:0); PGP(16:0/18:1(11Z)); PGP(16:0/18:1(9Z)); PGP(16:0/20:0); PGP(16:0/20:1(11Z)); PGP(16:0/20:1(13Z)); PGP(16:1(11Z)/16:1(11Z)); PGP(16:1(11Z)/16:1(9Z)); PGP(16:1(11Z)/18:0); PGP(16:1(11Z)/18:1(11Z)); PGP(16:1(11Z)/18:1(9Z)); PGP(16:1(11Z)/20:0); PGP(16:1(11Z)/20:1(11Z)); PGP(16:1(11Z)/20:1(13Z)); PGP(16:1(9Z)/16:1(11Z)); PGP(16:1(9Z)/16:1(9Z)); PGP(18:1(9Z)/18:1(9Z)); PG(10:0/20:0); PG(10:0/20:1(11Z)); PG(10:0/20:1(13Z)); PG(10:0/22:0); PG(10:0/22:1(11Z)); PG(10:0/22:1(9Z)); PG(10:0/23:1(11Z)); PG(10:0/23:1(9Z)); PG(10:0/24:0); PG(10:0/24:1(11Z)); PG(10:0/24:1(9Z)); PG(10:0/25:0); PG(10:0/25:1(11Z)); PG(10:0/25:1(9Z)); PG(10:0/26:0); PG(10:0/26:1(11Z)); PG(10:0/26:1(9Z)); PG(12:0/18:0); PG(12:0/18:1(11Z)); PG(12:0/18:1(9Z)); PG(12:0/20:0); PG(12:0/20:1(11Z)); PG(12:0/20:1(13Z)); PG(12:0/22:0); PG(12:0/22:1(11Z)); PG(12:0/22:1(9Z)); PG(12:0/23:1(11Z)); PG(12:0/23:1(9Z)); PG(12:0/24:0); PG(12:0/24:1(11Z)); PG(12:0/24:1(9Z)); PG(14:0/15:0); PG(14:0/16:0); PG(14:0/16:1(11Z)); PG(14:0/16:1(9Z)); PG(14:0/18:0); PG(14:0/18:1(11Z)); PG(14:0/18:1(9Z)); PG(14:0/20:0); PG(14:0/20:1(11Z)); PG(14:0/20:1(13Z)); PG(14:0/22:0); PG(14:0/22:1(11Z)); PG(14:0/22:1(9Z)); PG(14:1(11Z)/16:0); PG(14:1(11Z)/16:1(11Z)); PG(14:1(11Z)/16:1(9Z)); PG(14:1(11Z)/18:0); PG(14:1(11Z)/18:1(11Z)); PG(14:1(11Z)/18:1(9Z)); PG(14:1(11Z)/20:0); PG(14:1(11Z)/20:1(11Z)); PG(14:1(11Z)/20:1(13Z)); PG(14:1(11Z)/22:0); PG(14:1(11Z)/22:1(11Z)); PG(14:1(11Z)/22:1(9Z)); PG(14:1(9Z)/16:0); PG(14:1(9Z)/16:1(11Z)); PG(14:1(9Z)/16:1(9Z)); PG(14:1(9Z)/18:0); PG(14:1(9Z)/18:1(11Z)); PG(14:1(9Z)/18:1(9Z)); PG(14:1(9Z)/20:0); PG(14:1(9Z)/20:1(11Z)); PG(14:1(9Z)/20:1(13Z)); PG(14:1(9Z)/22:0); PG(14:1(9Z)/22:1(11Z)); PG(14:1(9Z)/22:1(9Z)); PG(15:0/15:0); PG(15:0/15:1(11Z)); PG(15:0/15:1(9Z)); PG(15:0/16:0); PG(15:0/16:1(11Z)); PG(15:0/16:1(9Z)); PG(15:0/18:0); PG(15:0/18:1(11Z)); PG(15:0/18:1(9Z)); PG(15:0/20:0); PG(15:0/20:1(11Z)); PG(15:0/20:1(13Z)); PG(15:1(11Z)/15:1(11Z)); PG(15:1(11Z)/15:1(9Z)); PG(15:1(11Z)/16:0); PG(15:1(11Z)/16:1(11Z)); PG(15:1(11Z)/16:1(9Z)); PG(15:1(11Z)/18:0); PG(15:1(11Z)/18:1(11Z)); PG(15:1(11Z)/18:1(9Z)); PG(15:1(11Z)/20:0); PG(15:1(11Z)/20:1(11Z)); PG(15:1(11Z)/20:1(13Z)); PG(15:1(9Z)/15:1(11Z)); PG(15:1(9Z)/15:1(9Z)); PG(15:1(9Z)/16:0); PG(15:1(9Z)/16:1(11Z)); PG(15:1(9Z)/16:1(9Z)); PG(15:1(9Z)/18:0); PG(15:1(9Z)/18:1(11Z)); PG(15:1(9Z)/18:1(9Z)); PG(15:1(9Z)/20:0); PG(15:1(9Z)/20:1(11Z)); PG(15:1(9Z)/20:1(13Z)); PG(16:0/16:0); PG(16:0/16:1(11Z)); PG(16:0/18:0); PG(16:0/18:1(11Z)); PG(16:0/20:0); PG(16:0/20:1(11Z)); PG(16:0/20:1(13Z)); PG(16:1(11Z)/16:1(11Z)); PG(16:1(11Z)/16:1(9Z)); PG(16:1(11Z)/18:0); PG(16:1(11Z)/18:1(11Z)); PG(16:1(11Z)/18:1(9Z)); PG(16:1(11Z)/20:0); PG(16:1(11Z)/20:1(11Z)); PG(16:1(11Z)/20:1(13Z)); PG(16:1(9Z)/16:1(11Z)); PG(14:0/14:0); PG(12:0/12:0); PGP(12:0/12:0); PGP(14:0/14:0); PG(10:0/10:0); PGP(10:0/10:0)

## References
PMID 8091229, PMID 17322287, PMID 16823961, PMID 19221197, PMID 20485265